iECs_1301: Tyrosine, Tryptophan, and Phenylalanine Metabolism
Organism: Escherichia coli O157:H7 str. Sakai
23 reactions and 24 genes.

1. 3-deoxy-D-arabino-heptulosonate 7-phosphate synthetase (DDPA), EC 2.5.1.54
   D-Erythrose 4-phosphate + H2O + Phosphoenolpyruvate -> 2-Dehydro-3-deoxy-D-arabino-heptonate 7-phosphate + Phosphate  (cytosol)
   Genes: ECs3464 or ECs0782 or ECs2411

2. 3-dehydroquinate synthase (DHQS), EC 4.2.3.4
   2-Dehydro-3-deoxy-D-arabino-heptonate 7-phosphate -> 3-Dehydroquinate + Phosphate  (cytosol)
   Genes: ECs4231

3. 3-dehydroquinate dehydratase, irreversible (DHQTi), EC 4.2.1.10
   3-Dehydroquinate -> 3-Dehydroshikimate + H2O  (cytosol)
   Genes: ECs2400

4. Shikimate dehydrogenase (SHK3Dr), EC 1.1.1.25, 1.1.1.282
   3-Dehydroshikimate + H+ + NADPH <-> NADP+ + Shikimate  (cytosol)
   Genes: ECs2399 or ECs4147

5. Shikimate kinase (SHKK), EC 2.7.1.71
   ATP + Shikimate -> ADP + H+ + Shikimate 5-phosphate  (cytosol)
   Genes: ECs4232 or ECs0438

6. 3-phosphoshikimate 1-carboxyvinyltransferase (PSCVT), EC 2.5.1.19
   Phosphoenolpyruvate + Shikimate 5-phosphate <-> 5-O-(1-Carboxyvinyl)-3-phosphoshikimate + Phosphate  (cytosol)
   Genes: ECs0991

7. Chorismate synthase (CHORS), EC 4.2.3.5
   5-O-(1-Carboxyvinyl)-3-phosphoshikimate -> Chorismate + Phosphate  (cytosol)
   Genes: ECs3213

8. Anthranilate synthase (ANS), EC 4.1.3.27
   Chorismate + L-Glutamine -> Anthranilate + L-Glutamate + H+ + Pyruvate  (cytosol)
   Genes: ECs1835 and ECs1836

9. Acetyl-CoA:anthranilate acetyltransferase (ACANTHAT)
   Acetyl-CoA + Anthranilate -> N-Acetylanthranilate + CoA  (cytosol)
   Genes: ECs2066

10. Anthranilate phosphoribosyltransferase (ANPRT), EC 2.4.2.18
   Anthranilate + 5-Phospho-alpha-D-ribose 1-diphosphate -> Diphosphate + N-(5-Phospho-D-ribosyl)anthranilate  (cytosol)
   Genes: ECs1835

11. Phosphoribosylanthranilate isomerase (irreversible) (PRAIi), EC 5.3.1.24
   N-(5-Phospho-D-ribosyl)anthranilate -> 1-(2-Carboxyphenylamino)-1-deoxy-D-ribulose 5-phosphate  (cytosol)
   Genes: ECs1834

12. Indole-3-glycerol-phosphate synthase (IGPS), EC 4.1.1.48
   1-(2-Carboxyphenylamino)-1-deoxy-D-ribulose 5-phosphate + H+ -> C'-(3-Indolyl)-glycerol 3-phosphate + CO2 + H2O  (cytosol)
   Genes: ECs1834

13. Tryptophan synthase (indoleglycerol phosphate) (TRPS1), EC 4.2.1.20
   C'-(3-Indolyl)-glycerol 3-phosphate + L-Serine -> Glyceraldehyde 3-phosphate + H2O + L-Tryptophan  (cytosol)
   Genes: ECs1832 and ECs1833

14. Tryptophanase (L-tryptophan) (TRPAS2), EC 4.1.99.1
   H2O + L-Tryptophan <-> Indole + Ammonium + Pyruvate  (cytosol)
   Genes: ECs4645

15. Tryptophan synthase (indole) (TRPS2), EC 4.2.1.122, 4.2.1.20
   Indole + L-Serine -> H2O + L-Tryptophan  (cytosol)
   Genes: ECs1832 and ECs1833

16. Tryptophan synthase (indoleglycerol phosphate) (TRPS3), EC 4.1.2.8, 4.2.1.20
   C'-(3-Indolyl)-glycerol 3-phosphate -> Glyceraldehyde 3-phosphate + Indole  (cytosol)
   Genes: ECs1832 and ECs1833

17. Phenylalanine transaminase (PHETA1), EC 2.6.1.57, 2.6.1.5, 2.6.1.9, 2.6.1.1
   2-Oxoglutarate + L-Phenylalanine <-> L-Glutamate + Phenylpyruvate  (cytosol)
   Genes: ECs5036 or ECs1011 or ECs4704

18. Tyrosine transaminase (TYRTA), EC 2.6.1.57, 2.6.1.5, 2.6.1.9, 2.6.1.1
   2-Oxoglutarate + L-Tyrosine <-> 3-(4-Hydroxyphenyl)pyruvate + L-Glutamate  (cytosol)
   Genes: ECs5036 or ECs1011

19. Chorismate mutase (CHORM), EC 5.4.99.5
   Chorismate -> Prephenate  (cytosol)
   Genes: ECs3462 or ECs3463

20. Prephenate dehydrogenase (PPND), EC 1.3.1.12
   NAD+ + Prephenate -> 3-(4-Hydroxyphenyl)pyruvate + CO2 + NADH  (cytosol)
   Genes: ECs3463

21. Prephenate dehydratase (PPNDH), EC 4.2.1.91, 4.2.1.51
   H+ + Prephenate -> CO2 + H2O + Phenylpyruvate  (cytosol)
   Genes: ECs3462

22. Quinate dehydrogenase (QUINDH), EC 1.1.1.24, 1.1.1.282
   NAD+ + Quinate <-> 3-Dehydroquinate + 2 H+ + NADH  (cytosol)
   Genes: ECs2399

23. Phospho-L-tyrosine phosphatase (periplasmic) (TYRPpp)
   H2O + Phosphotyrosine -> Phosphate + L-Tyrosine  (periplasm)
   Genes: ECs5037

Genes: ECs2066, ECs1835, ECs1836, ECs3462, ECs3463, ECs3213, ECs3464, ECs0782, ECs2411, ECs4231, ECs2400, ECs1834, ECs5036, ECs1011, ECs4704, ECs0991, ECs2399, ECs4147, ECs4232, ECs0438, ECs5037, ECs4645, ECs1832, ECs1833